Curated chemical-gene interactions, Comparative Toxicogenomics Database
Organism: organism not stated

The compound results in increased activity of protein:
- CHRNA7 (PMID 9397513)

Interactions in context:
- the compound analog inhibits the reaction [Nicotine binds to [CHRNA4 protein binds to CHRNB2 protein]] (PMID 11708903)
- the compound analog results in increased activity of [CHRNA4 protein binds to CHRNB2 protein] (PMID 11708903)
- the compound inhibits the reaction [Nicotine binds to [CHRNA4 protein binds to CHRNB2 protein]] (PMID 11708903)
- the compound promotes the reaction [Nicotine binds to [CHRNA4 protein co-treated with CHRNB2 protein]] (PMID 11076703)
- the compound results in increased activity of [CHRNA4 protein binds to CHRNB2 protein] (PMID 11708903)

Effects on cell and tissue processes:
- the compound affects regulation of acetylcholine-gated cation channel activity (PMID 27715053)

Compound: imidacloprid (MeSH C082359)
